Causal activity model. Organism: Homo sapiens.

1. protein-cysteine S-palmitoyltransferase activity, enabled by ZDHHC20 [PMID 29326245]
   input: STX11 [GO_REF:0000024]
   occurs in: cytoplasmic vesicle membrane (part of skeletal muscle satellite cell) [GO_REF:0000024]
   part of: protein maturation [GO_REF:0000024]
   directly positively regulates (+) step 5 (SNARE complex fusogenic activity) [GO_REF:0000024]

2. growth factor activity, enabled by IGF1 [PMID 9722506]
   occurs in: extracellular region [PMID 17119061]
   part of: insulin-like growth factor receptor signaling pathway (part of positive regulation of skeletal muscle tissue regeneration) [PMID 22351760]
   indirectly positively regulates (+) step 3 (MAPK1 MAP kinase activity) [GO_REF:0000024]

3. MAP kinase activity, enabled by MAPK1 [GO_REF:0000024]
   input: ABHD17A [GO_REF:0000024]
   occurs in: cytosol (part of skeletal muscle satellite cell) [PMID 22451653]
   part of: positive regulation of skeletal muscle tissue regeneration [GO_REF:0000024]
   directly negatively regulates (-) step 4 (ABHD17A palmitoyl-(protein) hydrolase activity) [GO_REF:0000024]

4. palmitoyl-(protein) hydrolase activity, enabled by ABHD17A [PMID 26701913]
   input: STX11 [GO_REF:0000024]
   occurs in: endosome membrane (part of skeletal muscle satellite cell) [PMID 26701913]
   part of: negative regulation of vesicle fusion (part of negative regulation of skeletal muscle tissue regeneration) [GO_REF:0000024]
   directly negatively regulates (-) step 5 (SNARE complex fusogenic activity) [GO_REF:0000024]

5. fusogenic activity, enabled by SNARE complex (made of SNAP23, STX11, VAMP4) [GO_REF:0000015]
   occurs in: membrane (part of skeletal muscle satellite cell) [GO_REF:0000015]
   part of: vesicle fusion (part of endocytic recycling (part of positive regulation of skeletal muscle tissue regeneration)) [GO_REF:0000015]
   indirectly positively regulates (+) step 7 (CD36 cargo receptor activity) [GO_REF:0000015]; step 6 (CD36 signaling receptor activity) [GO_REF:0000015]

6. signaling receptor activity, enabled by CD36 [GO_REF:0000024]
   occurs in: plasma membrane (part of skeletal muscle satellite cell) [PMID 22022213]
   part of: positive regulation of stress-activated protein kinase signaling cascade (part of positive regulation of skeletal muscle tissue regeneration) [GO_REF:0000024]

7. cargo receptor activity, enabled by CD36 [GO_REF:0000024]
   occurs in: plasma membrane (part of skeletal muscle satellite cell) [PMID 22022213]
   part of: long-chain fatty acid import across plasma membrane (part of positive regulation of skeletal muscle tissue regeneration) [GO_REF:0000024]

Gene products: ABHD17A, CD36, IGF1, MAPK1, SNAP23, STX11, VAMP4, ZDHHC20

Model: CD36 transport to the plasma membrane for muscle regeneration (Human)
Based on PubMed=38198890 see graphical abstract